Testosterone (part 1 of 4)
Mus musculus, Comparative Toxicogenomics Database, MeSH D013739

Testosterone deficiency results in decreased expression of mRNA:
- A3galt2, Aacs, Abca5, Abcb6, Abo, Acot11, Acot6, Acsl4, Acta1, Adk, Agtr1a, Aldh18a1, Aldh1a1, Aldh1a7, Aldh1l2, Alg3, Alg5, Amigo3, Ang, Apip, Apof, Arfgap3, Arfgef3, Arfip2, Armcx3, Asns, Atg9b, Atp12a, Atp6v1c2, Bcat2, Bckdk, Bcl2l2, Bdh1, Bhlha15, Bmpr1b, C1galt1, C1qtnf12, C2cd4a, Calr, Calu, Camk2n2, Cbs, Ccdc167, Ccdc80, Ccdc92, Ccpg1, Cd320, Cd59a, Cd59b, Cd8b1, Cdc25a, Cdcp3, Cdk1, Cdk2ap2, Cdkn1a, Cdkn2c, Cdkn3, Cdr2, Cdv3, Cela1, Cflar, Chac1, Cited2, Clip1, Cmtm4, Cnpy3, Cobll1, Cog6, Col20a1, Copb2, Cope, Copg1, Copz2, Creld2, Csdc2, Ctns, Cxxc4, Dcaf4, Ddit4, Defa29, Defb1, Defb10, Defb2, Defb50, Dennd3, Depdc5, Derl3, Dgka, Dhrs1, Dnaaf3, Dnajb11, Dnajc10, Dnajc3, Dner, Doc2b, Dpagt1, Dpm3, Dusp23, E2f1, Edem1, Edem2, Eif2ak3, Ero1b, Extl1, Fah, Fam187b, Tent5a, Tent5c, Fam98a, Fdps, Fen1, Fkbp11, Fkbp5, Fndc3b, Gale, Gbf1, Gcdh, Gga2, Ggta1, Gldc, Gmppa, Gmppb, Gnmt, Golga3, Golt1b, Gorasp2, Gosr2, Gper1, Gpr155, Gpx3, Grhpr, Gspt2, Gstz1, H13, Haspin, Hdlbp, Herpud1, Hmgn3, Hspa5, Hsph1, Hyou1, Ift20, Impdh1, Iqgap2, Isg20, Itga2b, Itlnb, Kbtbd13, Kcnk1, Kcnk3 (PMID 33848595)
- Kcnk6, Kdelr3, Kdm1b, Kifc1, Krtcap2, Lman1, Lmf1, Lrrc59, Lss, Macrod1, Maged1, Maged2, Man1a, Map3k21, Mars1, Mast2, Mcfd2, Mettl1, Mfsd11, Slc68a2, Mfsd2a, Mia3, Mlec, Mpi, Mpp3, Mroh4, Msi2, Msmb, Msrb1, Mt1, Mt3, Mthfd2, Mydgf, Ncoa4, Nde1, Ndufa1, Necap1, Nkx2-6, Nkx3-1, Nrip3, Nucb1, Nucb2, Nudt22, Nudt8, Nxnl2, Odc1, Ogfod2, Osbpl1a, Osbpl6, Ost4, Ostc, P2rx5, P4hb, Pbsn, Pdia5, Pdia6, Pdlim2, Pdp2, Pdxdc1, Pex11g, Pfkfb4, Phf19, Pi4k2b, Piga, Pitpnm2, Pld3, Plekha8, Plpp4, Plpp5, Pomgnt2, Pomt2, Ppib, Ppif, Ppm1e, Prc1, Preb, Prlr, Prrc1, Ptges3l, Ptprn, Pycr1, Qsox2, Rab1a, Rab39b, Rasd1, Rgs7bp, Rhbdd3, Riok3, Rnase1, Rnu6, Rrbp1, Rrm2, Sar1a, Sar1b, Scgb2b7, Sdf2l1, Sec13, Sec16a, Sec22b, Sec24d, Sec31a, Sec61a1, Sec63, Selenos, Serf2, Serinc3, Serp1, Sfxn2, Sgms2, Sgsh, Slc11a2, Slc17a9, Slc25a30, Slc25a44, Slc30a10, Slc30a7, Slc35b1, Slc35d2, Slc35e1, Slc38a5, Slc39a7, Slc44a4, Slc52a3, Slc7a4, Slc7a8, Slco3a1, Smarcd3, Smim1, Smpdl3a, Snhg18, Snrnp35, Spc25, Spcs3, Spg7, Spink11, Spink5, Sptb, Sqle, Srm, Srpra, Srprb, Ss18l2, Ssr2, Ssr3, Ssr4, Stk39, Stt3b, Stx3, Stx5a, Suco (PMID 33848595)
- Surf4, Sybu, Syvn1, Tbl2, Tex30, Tfrc, Tk1, Tmed3, Tmem120b, Tmem160, Tmem167, Tmem167b, Tmem183a, Tmem214, Tmem248, Tmem263, Tmem39a, Tmem97, Trabd, Trpv6, Ttc39a, Ttc7b, Ttpal, Tuba1c, Txndc5, Uba5, Ubfd1, Ufsp2, Ung, Uso1, Usp16, Vegfa, Vkorc1l1, Wfdc3, Wfdc6b, Wipi1, Wwp1, Yif1a, Ywhah, Zbtb16 (PMID 33848595)
- Acadm, Atp5f1b, Idh3a, Igf1, Kcng4, Mstn, Slc15a5, Slc30a2, Slc38a4, Ucp1 (PMID 21045173)
- Ugt2b5 (PMID 22522787)

Testosterone results in decreased expression of mRNA:
- Ackr2, Acy1, Adh1, Amy1, Apod, Asgr1, B4galt1, Bmp8b, Btd, Capn9, Ca2, Casp6, Cck, Ccl27a, Ccl7, Cd14, Cd180, Cd52, Cd81, Chia1, Chrna1, Cnfn, Col9a1, Cyp2g1, Dclk1, Dll3, Dnmbp, Ear1, Egr3, Emp3, Epha1, F12, Fabp5, Foxi1, Frzb, Gbp4, Gfap, Glis2, Gpd2, Gprc5c, Gsx1, Heph, Homer3, Hoxa1, Hp, Htr5b, Il12a, Il1b, Il36a, Jag1, Kcna2, Kdr, Kirrel3, Klk1b5, Krt17, Krtap3-1, Lap3, Lcn3, Men1, Mmp3, Mtmr4, Nid1, Notch1, Notch2, Ntsr1, Penk, Phyh, Pkd1, Pkdrej, Pld1, Pllp, Pnliprp1, Ppl, Prkar2b, Rcor2, Retn, Rpl6, S100a8, Sema5a, Six1, Slc25a4, Sprr2a1, Sprr2b, Sprr3, Tal1, Tgm1, Tnfsf10, Umps, Zkscan5 (PMID 19693291)
- Abcc5, Acss1, Adnp2, Aldh7a1, Alg14, Angptl2, Ankrd12, Aplp2, Atp1b2, Cacnb1, Ca3, Casr, Ccdc50, Cdkn1c, Cntnap2, Cpxm2, Cradd, Ctsc, Ctsl, Dbp, Ddit4l, Egflam, Entrep1, Esr1, Gadd45a, Gamt, Grb10, Grem2, Gstm2, Hipk3, Hras, Ifngr2, Igfbp7, Itm2a, Ivd, Jarid2, Krt222, Ky, Lsm6, Mdm2, Mfap4, Mllt3, Mn1, Myadm, Mybph, Myog, Nfkbib, Nin, Nudt4, Oxct1, Pak1, Pappa2, Per3, Pgpep1, Phkg1, Pitpna, Ppp1r1a, Prepl, Sdc2, Septin11, Serpinb1a, Slc30a1, Slc7a2, Sorl1, St8sia5, Stc2, Tbc1d4, Tmem52, Trim35, Tspan8, Tst, Tuba8, Unc13c, Vldlr, Wnt4, Xpr1 (PMID 20403060)
- Abca1, Abcd2, Ak3, Akr1d1, Ap3m1, Aqp9, Atf2, Bloc1s6, C1galt1, Ccnl2, Cox15, Cyp2c38, Cyp2c39, Cyp2c68, Cyp4f16, Cyp7a1, Dntt, Dok2, Dynlt3, Echdc3, Ehmt2, Fbxw11, Folr2, Gnat1, Got1, Habp2, Hacd3, Hif1a, Hnf4a, Hspa9, Klrk1, Lyst, Mapk14, Mme, Mrpl15, Nampt, Ndrg1, Parva, Pcmtd1, Pctp, Pdlim5, Pla2g15, Prkacb, Proz, Ptprk, Rad23a, Rdh11, Rfk, Rnf13, Rnf14, Rnf4, Rsrp1, Sap18, Sbk1, Scd1, Sel1l, Shmt1, Siva1, Slc13a3, Slc9a8, Slco1b2, Spred1, St3gal6, Stom, Tmem98, Tollip, Twsg1, Usp12, Zfp638 (PMID 21669218)
- Ar, Arrdc4, Ccdc25, Cklf, Clec2h, Cyp2b13, Cyp2b9, Cyp3a41a, Cyp3a44, Eci3, Fmo2, Fmo3, Hao2, Igkc, Lag3, Mmd2, Nr1h3, Nr1h4, Nr1i3, Pcp4l1, Prlr, Prom1, Rad51b, Rcan2, Rxra, Slc1a4, Slc22a26, Slc22a27, Slc22a29, Sult2a2, Sult3a1, Tox (PMID 20844152)
- Acvr2a, Amh, Bmp2, Bmp4, Cdkn1a, Col1a1, Cripto, Gdf1, Gdf5, Gdf6, Igf1, Inhbb, Nodal, Serpine1, Smurf1, Tgfb1, Tgfbr2 (PMID 22138414)
- Ahcyl1, Ceacam1, Cyp17a1, Cyp19a1, Dusp6, Eif4e3, Entr1, Fmo1, Ghr, Mccc2, Mmp19, Nedd4, Nr3c1, Rtn4, Slc39a14, Txndc16 (PMID 20600201)
- Atf6b, Ccl5, Ccnd1, Cdkn1b, Cish, Col18a1, Csf1r, Il6ra, Junb, Kif1c, Nt5e, Socs2, Socs3, Stat2, Tfrc, Thbs1 (PMID 15788153)
- Atp2b1, Calb1, Slc8a1, Trpv5 (PMID 20090667)
- Cebpa, Pparg (PMID 12960001)
- Mcpt4, Nfkb1 (PMID 22539767)
- C5ar2 (PMID 18615583)
- Cst8 (PMID 16837735)
- Cyp2b10 (PMID 11075820)
- Fgfr2 (PMID 7536664)
- Slc2a9 (PMID 20589576)

Testosterone deficiency results in increased expression of mRNA:
- AAdacl4fm3, Acss1, Actn4, Adck5, Add1, Adnp, Agfg2, Ahnak, Aif1, Aif1l, Akr1c19, Aldoc, Anp32a, Aplp2, Appl2, Ar, Arhgap12, Arhgef3, Arhgef4, Arpc1b, Arsa, Asgr1, Aspa, Atp10b, Atp5if1, Avpr1a, Bace2, Barx2, Bcl11a, Bcl7a, Bex2, Bex3, Bex4, Bhlhb9, Bik, Bmpr2, Brms1, C1qb, C1qc, Cadps, Caln1, Ca13, Ca2, Casp2, Casp4, Cbarp, Cblc, Cbx7, Ccdc120, Itprid1, Ccdc148, Ccdc3, Cd3d, Cd3e, Cd3g, Cd74, Cd81, Cd86, Cdc14a, Cdc42ep5, Cdk19, Cdk19os, Cdkn1c, Cgn, Chodl, Cirbp, Clec2d, Cln3, Coro1a, Cp, Cpm, Cracr2b, Crip2, Crtc3, Crym, Csprs, Ctnnal1, Ctsh, Cx3cr1, Cxadr, Cxcl15, Cyb5r3, Cyp2d22, Dab2ip, Dapk1, Dbp, Dcn, Degs1, Depp1, Dipk2a, Dram2, Dtnbp1, Dtx4, Edn1, Efna1, Egfr, Elf1, Emp2, Enc1, Entpd8, Epb41l1, Nbl1, Epb41l4b, Ephx1, Eps8l2, Etfbkmt, Etl4, Evx1, Fabp5, Fabp9, Fam234a, Fam234b, Fbxw17, Fcho1, Fcho2, Fcrl2, Fermt1, Flcn, Fmnl3, Fosl2, Foxq1, Fus, Fut2, Gab1, Gadd45b, Gas6, Gcnt2, Gemin4, Ghr, Gmpr, Gnl1, Gpr83, Gprasp1, Gprasp2, Grb7, Gstt1, Gstt2, Gstt3, Havcr1, Hdac5, Hebp1, Hebp2, Hfe, Hmces, Hottip, Ifitm1, Igsf3, Igsf9, Il15, Immp2l, Inpp5k (PMID 33848595)
- Irf2bp1, Irf2bpl, Irx3, Itgb6, Jade1, Kcnk13, Kcnk5, Klf7, Klhl6, Klk1b11, Krt23, Lbh, Ldaf1, Lgals3, Limk2, Lmnb1, Lrig3, Lst1, Ltb, Ly6g6g, Ly86, Lyzl4, Maf1, Maml2, Map3k1, Mapk11, Mcc, Slc67a2, Mid1, Mmp14, Mmp15, Mre11a, Ms4a7, Mylip, N4bp2l1, Nckap5, Nedd9, Nfib, Nfix, Nfkbiz, Nhsl3, Noxa1, Noxo1, Nrep, Nsmf, Nuak2, Nudt16, Nxpe4, Oxct1, P2ry13, Padi1, Pamr1, Pbx1, Per2, Pex3, Pf4, Piezo2, Pik3cg, Pik3r1, Pkp4, Plagl2, Plekha2, Plekha6, Plscr1, Plxdc1, Pnpla7, Ppa2, Ppbp, Ppdpf, Ppp1r1b, Prickle1, Prkab1, Prkar2b, Prkd3, Prmt2, Prrc2b, Psmb10, Psmb9, Psme1, Pygb, Rab32, Rabgef1, Ramp1, Rap1gap2, Rasa2, Rassf5, Rassf7, Rdm1, Reep3, Rflna, Rhobtb1, Rin2, Rnf103, Rnf145, Rnf208, Rpl22, S100a11, Scgb1c1, Scnn1b, Scnn1g, Sema3f, Serpinb1a, Sh3rf2, Sipa1l1, Sla, Slc16a11, Slc34a2, Slc39a8, Slc40a1, Slc4a7, Slco2b1, Snrk, Soat1, Socs5, Sorl1, Spata24, Spmip11, Dennd2b, Stard3, Stard4, Stat3, Steap2, Suclg2, Sun2, Swap70, Sytl3, Tax1bp1, Tbl1xr1, Tcea2, Tec, Tgfb2, Tgm2, Timd2, Tlr4, Tmem45a, Tmem63a, Tmem86a, Tmprss13, Tnfsfm13, Tnik, Tpbg, Trim2, Trim8, Tspan1, Uhrf2, Unc93b1, Vnn3, Vsig10, Wfdc17, Wfdc18 (PMID 33848595)
- Wipf2, Wscd1, Wwc1, Wwc2, Wwp2, Zc3h6, Zfp219, Zfp362, Zfp36l1, Zfp608, Zfp869 (PMID 33848595)
- Avil, Casr, Fbxo32, Myh2, Myh4, Trim63 (PMID 21045173)
- Abcc2, Abcc3, Abcc4, Nfe2l2, Sult1a1 (PMID 22522787)

Testosterone results in increased expression of mRNA:
- Acads, Ackr2, Acsbg1, Adamts2, Adora2b, Agpat3, Aoc3, B2m, B4galt6, Bmp6, Ca2, Cblif, Cck, Ccna2, Ccnb2, Ccne1, Cd151, Cd247, Cdc20, Cdc42, Chrdl2, Col1a1, Col6a1, Col9a1, Cox6b1, Crlf1, Ctsk, Ddc, Dnmbp, Epha1, Epha4, Esrra, F12, Fabp3, Faim2, Fkbp5, Foxi1, Foxp3, Gpx3, Hmmr, Hp, Hsd11b1, Hsd17b7, Ido1, Il12a, Il1r1, Il1r2, Insl6, Kcnip4, Klk1b24, Krtap3-1, Mgat3, Mmp3, Mogat1, Nmb, Nmu, Npdc1, Nrg4, P2rx4, Penk, Pou2f1, Psmc3ip, Psmd5, Ptch1, Ptges2, Rai1, Rbbp7, Rdh16, Scd1, Sema6c, Sf3a1, Slc27a2, Sparc, Tmc4, Tmod4, Tnfsf10, Top2a, Ttpa (PMID 19693291)
- Alas1, Aldh1a1, Cdk19, Xtbd1, Cnksr1, Cyp2e1, Fbxo32, Gck, Gsn, Hoxa11, Hr, Igfbp7, Inmt, Jpt1, Kif3c, Lpin1, Map1lc3a, Mss51, Panx1, Phlda3, Piezo1, Pkdcc, Ppfibp1, Ppp1r15a, Ppp1r3c, Prkag2, Prkcd, R3hdm1, Rab12, Rab7, Relb, Rhbdl3, Rnf126, Serinc3, Serpinb6a, Slc2a3, Slc30a2, Slc38a2, Smox, Smtnl2, Snta1, Spns2, Stab2, Syne1, Tfcp2l1, Tmem37, Tnfrsf12a, Ttll7, Ttyh2, Ubxn1, Vldlr, Zbtb7b (PMID 20403060)
- Abcg2, Alas2, Aox1, Aox3, Armcx3, Asb13, Carmil1, Chac1, Chpt1, Cish, Cpox, Egfr, F2r, Foxa1, Foxq1, Gadd45g, Hao1, Hhex, Hsd3b2, Keg1, Klf9, Lasp1, Pfkfb3, Pfn2, Phlda1, Plk3, Prpf6, Rabepk, Sdc4, Slc25a30, Snrpd3, Sorbs1, Spsb4, Timm44, Tnpo3, Tsc22d1, Tuft1 (PMID 21669218)
- Ahr, C6, Csad, Cyp2d9, Cyp4a12a, Cyp7b1, Cela3b, Elovl3, Esr2, Hnf4a, Hsd3b5, Lama3, Mcm10, Nat8, Nat8f5, Nox4, Nr1i2, Omd, Serpine2, Slco1a1, Susd4, Ttc39c, Ugt2b1, Ugt2b38 (PMID 20844152)
- Atf3, Bst1, Ccl2, Ccn1, Ccn2, Cd63, Cdkn1a, Ctla4, Cxcl10, Cxcl9, Gadd45a, Htra1, Ifng, Mgp, Nfil3, Serpine1, Socs1, Timp3 (PMID 15788153)
- Bmp7, Chrd, Fst, Gdf1, Itgb7, Myc, Nog, Pax7, Pcna, Smad3, Smad7 (PMID 22138414)
- Aacs, Acaca, Acly, Acss2, Hmgcr, Hmgcs1, Srebf1, Srebf2 (PMID 16579987)
- Agtr1a, Bmal1, Fbn1, Lnpep, Ncf1 (PMID 22539767)
- Mir122, Mir22, Mir30d, Mir690, Mirlet7d (PMID 20600201)
- Ar, Myh2, Myod1 (PMID 12960001)
- Cuzd1, Serpina1f, Wfdc16 (PMID 16707773)
- Igf1r, Ppargc1a, Ucp3 (PMID 21045173)
- Fgf8, Vegfa (PMID 16723184)
- Fgfr1, Fgfr3 (PMID 7536664)
- Fhl5, Stra8 (PMID 18425777)
- Adra2a (PMID 15713686)
- Fshb (PMID 16675544)
- Gdnf (PMID 25181385)
- Insl3 (PMID 19428929)
- Met (PMID 11139396)
- Odc1 (PMID 11007319)
- Sat1 (PMID 12545203)
- Slc5a8 (PMID 20589576)

Testosterone affects the expression of mRNA:
- Angptl6, Atm, Atp6v0a2, Bmp4, Cd200, Cdipt, Chuk, Clcn4, Cldn5, Col3a1, Col4a1, D4Ertd76e, Ddit4l, Dysf, Exosc3, Fbxo32, Fgd1, Gadd45g, Gcat, Gnai2, Gpc1, Igf1, Kcnq5, Klhl24, Lman2l, Mettl3, Mthfd2, Nhsl1, Nrxn1, Nrxn2, Nudt18, Nup133, Phykpl, Pogk, Psrc1, Rnmt, Sdc2, Snrpf, Snx9, Tekt1, Tln2, Zc3h10, Zfp275 (PMID 20403060)
- Agr2, Azgp1, Calr, Hspa5, Msmb, P4hb, Pbsn, Pdia3, Prdx6, Sbp, Spink1, Tcaf3 (PMID 17003280)
- Gdf2, Gdf3, Gdf7 (PMID 22138414)
- Cyp2b10, Cyp2b9 (PMID 7771797)

Testosterone results in decreased expression of protein:
- Bax, Casp3, Casp9, Trp53 (PMID 18030663)
- Calb1, Trpv5 (PMID 20090667)
- Cebpa, Pparg (PMID 12960001)
- Esr1, Esr2 (PMID 15916834)
- C5ar2 (PMID 18615583)
- Lhb (PMID 10709760)
- Pthlh (PMID 17676588)
- Slc22a8 (PMID 23389457)
- Thbs1 (PMID 16723184)
- Tyr (PMID 18336327)

Testosterone results in increased expression of protein:
- Ar, Myh2, Myod1 (PMID 12960001)
- Bcl2, Birc5 (PMID 18030663)
- Cst8 (PMID 16837735)
- Ctnnb1 (PMID 21468052)
- Cyp2e1 (PMID 7839370)
- Esr2 (PMID 15916834)
- Fgf8 (PMID 12140757)
- Fst (PMID 22138414)
- Gdnf (PMID 25181385)
- Slc22a6 (PMID 23389457)
- Vegfa (PMID 14673953)

Testosterone results in decreased activity of protein:
- Cyp1a1, Cyp1b1, Cyp2a4, Cyp2b10, Cyp2c29, CYP2C9, Cyp2d22, Cyp3a11, CYP3A4 (PMID 18420780)
- C3 (PMID 18615583)
- Nfe2l2 (PMID 30114225)
- Nr1i3 (PMID 11075820)
- Sat1 (PMID 12545203)

Testosterone affects the expression of protein:
- Cldn4, Cldn8 (PMID 21761342)
- Fshb (PMID 10709760)
- Il1a (PMID 20403060)
- Kiss1 (PMID 25269483)

Testosterone results in decreased phosphorylation of protein:
- Akt1, Foxo3 (PMID 20403060)
- Prkca (PMID 18615583)

Testosterone deficiency results in decreased phosphorylation of protein:
- Akt1, Rps6kb1 (PMID 21045173)

Testosterone deficiency affects the expression of mRNA:
- Myh1, Myh7b (PMID 21045173)

Testosterone results in increased activity of protein:
- Odc1 (PMID 11007319)
- Stat5b (PMID 30114225)

Testosterone results in increased expression of mRNA alternative form:
- Esr1 (PMID 12399412)

Testosterone results in decreased expression of:
- Gdf9 (PMID 20032061)

Testosterone affects the expression of:
- Srsf10 (PMID 21072693)

Interactions in context:
- 1,2-dibromo-4-(1,2-dibromoethyl)cyclohexane inhibits the reaction [Testosterone deficiency results in increased expression of AADACL4FM3 mRNA] (PMID 33848595)
- ABCC1 gene mutant form inhibits the reaction [Testosterone deficiency results in increased expression of ABCC2 mRNA] (PMID 22522787)
- ABCC1 gene mutant form inhibits the reaction [Testosterone deficiency results in increased expression of ABCC4 mRNA] (PMID 22522787)
- ABCC1 gene mutant form results in increased hydroxylation of Testosterone (PMID 22522787)
- [ABCC1 gene mutant form results in increased hydroxylation of Testosterone] which results in increased chemical synthesis of 16-hydroxytestosterone (PMID 22522787)
- ABCC1 gene mutant form results in increased susceptibility to Testosterone deficiency (PMID 22522787)
- [ABCC1 gene mutant form results in increased susceptibility to Testosterone deficiency] which results in decreased expression of UGT2B5 mRNA (PMID 22522787)
- [ABCC1 gene mutant form results in increased susceptibility to Testosterone deficiency] which results in decreased hydroxylation of Testosterone (PMID 22522787)
- [[ABCC1 gene mutant form results in increased susceptibility to Testosterone deficiency] which results in decreased hydroxylation of Testosterone] which results in decreased chemical synthesis of 15-hydroxytestosterone (PMID 22522787)
- [[ABCC1 gene mutant form results in increased susceptibility to Testosterone deficiency] which results in decreased hydroxylation of Testosterone] which results in decreased chemical synthesis of 6 beta-hydroxytestosterone (PMID 22522787)
- [ABCC1 gene mutant form results in increased susceptibility to Testosterone deficiency] which results in increased expression of ABCC2 mRNA (PMID 22522787)
- [ABCC1 gene mutant form results in increased susceptibility to Testosterone deficiency] which results in increased expression of SULT1B1 mRNA (PMID 22522787)
- ABCC1 protein affects the glucuronidation of Testosterone (PMID 14742140)
- Testosterone deficiency inhibits the reaction [ABCC1 gene mutant form results in decreased expression of NFE2L2 mRNA] (PMID 22522787)
- 1,2-dibromo-4-(1,2-dibromoethyl)cyclohexane inhibits the reaction [Testosterone deficiency results in increased expression of ABCC3 mRNA] (PMID 33848595)
- 1,2-dibromo-4-(1,2-dibromoethyl)cyclohexane inhibits the reaction [Testosterone deficiency results in decreased expression of ABO mRNA] (PMID 33848595)
- Testosterone inhibits the reaction [Testosterone deficiency results in decreased expression of ACADM mRNA] (PMID 21045173)
- 1,2-dibromo-4-(1,2-dibromoethyl)cyclohexane inhibits the reaction [Testosterone deficiency results in decreased expression of ACTA1 mRNA] (PMID 33848595)
- 1,2-dibromo-4-(1,2-dibromoethyl)cyclohexane inhibits the reaction [Testosterone deficiency results in increased expression of ACTN4 mRNA] (PMID 33848595)
- 1,2-dibromo-4-(1,2-dibromoethyl)cyclohexane inhibits the reaction [Testosterone deficiency results in decreased expression of ADK mRNA] (PMID 33848595)
- 1,2-dibromo-4-(1,2-dibromoethyl)cyclohexane inhibits the reaction [Testosterone deficiency results in increased expression of ADNP mRNA] (PMID 33848595)
- AGTR1 protein affects the susceptibility to Testosterone (PMID 22539767)
- 1,2-dibromo-4-(1,2-dibromoethyl)cyclohexane inhibits the reaction [Testosterone deficiency results in decreased expression of AGTR1A mRNA] (PMID 33848595)
- 1,2-dibromo-4-(1,2-dibromoethyl)cyclohexane inhibits the reaction [Testosterone deficiency results in increased expression of AIF1 mRNA] (PMID 33848595)
- 1,2-dibromo-4-(1,2-dibromoethyl)cyclohexane inhibits the reaction [Testosterone deficiency results in increased expression of AIF1L mRNA] (PMID 33848595)
- AKR1C20 protein results in increased metabolism of Testosterone (PMID 16508162)
- Testosterone inhibits the reaction [Testosterone deficiency results in decreased phosphorylation of AKT1 protein] (PMID 21045173)
- 1,2-dibromo-4-(1,2-dibromoethyl)cyclohexane inhibits the reaction [Testosterone deficiency results in decreased expression of ALDH1L2 mRNA] (PMID 33848595)
- 1,2-dibromo-4-(1,2-dibromoethyl)cyclohexane inhibits the reaction [Testosterone deficiency results in increased expression of ALDOC mRNA] (PMID 33848595)
- AMH protein inhibits the reaction [CYP17A1 protein affects the chemical synthesis of Testosterone] (PMID 14630719)
- 1,2-dibromo-4-(1,2-dibromoethyl)cyclohexane inhibits the reaction [Testosterone deficiency results in decreased expression of AMIGO3 mRNA] (PMID 33848595)
- 1,2-dibromo-4-(1,2-dibromoethyl)cyclohexane inhibits the reaction [Testosterone deficiency results in decreased expression of APOF mRNA] (PMID 33848595)
- AR protein promotes the reaction [Testosterone results in increased expression of FGF8 protein] (PMID 12140757)
- 1,2-dibromo-4-(1,2-dibromoethyl)cyclohexane inhibits the reaction [Testosterone deficiency results in increased expression of ARHGEF3 mRNA] (PMID 33848595)
- 1,2-dibromo-4-(1,2-dibromoethyl)cyclohexane inhibits the reaction [Testosterone deficiency results in increased expression of ARPC1B mRNA] (PMID 33848595)
- 1,2-dibromo-4-(1,2-dibromoethyl)cyclohexane inhibits the reaction [Testosterone deficiency results in increased expression of ATP10B mRNA] (PMID 33848595)
- Testosterone inhibits the reaction [Testosterone deficiency results in decreased expression of ATP5F1B mRNA] (PMID 21045173)
- 1,2-dibromo-4-(1,2-dibromoethyl)cyclohexane inhibits the reaction [Testosterone deficiency results in increased expression of ATP5IF1 mRNA] (PMID 33848595)
- 1,2-dibromo-4-(1,2-dibromoethyl)cyclohexane inhibits the reaction [Testosterone deficiency results in decreased expression of ATP6V1C2 mRNA] (PMID 33848595)
- Testosterone inhibits the reaction [Testosterone deficiency results in increased expression of AVIL mRNA] (PMID 21045173)
- 1,2-dibromo-4-(1,2-dibromoethyl)cyclohexane inhibits the reaction [Testosterone deficiency results in increased expression of AVPR1A mRNA] (PMID 33848595)
- 1,2-dibromo-4-(1,2-dibromoethyl)cyclohexane inhibits the reaction [Testosterone deficiency results in increased expression of BACE2 mRNA] (PMID 33848595)
- gingerol inhibits the reaction [Testosterone results in decreased expression of BAX protein] (PMID 18030663)
- 1,2-dibromo-4-(1,2-dibromoethyl)cyclohexane inhibits the reaction [Testosterone deficiency results in decreased expression of BCAT2 mRNA] (PMID 33848595)
- 1,2-dibromo-4-(1,2-dibromoethyl)cyclohexane inhibits the reaction [Testosterone deficiency results in increased expression of BCL11A mRNA] (PMID 33848595)
- gingerol inhibits the reaction [Testosterone results in increased expression of BCL2 protein] (PMID 18030663)
- BCO1 affects the reaction [Lycopene results in decreased abundance of Testosterone] (PMID 21935922)
- BCO1 affects the reaction [Plant Preparations results in decreased abundance of Testosterone] (PMID 21935922)
- 1,2-dibromo-4-(1,2-dibromoethyl)cyclohexane inhibits the reaction [Testosterone deficiency results in increased expression of BEX2 mRNA] (PMID 33848595)
- 1,2-dibromo-4-(1,2-dibromoethyl)cyclohexane inhibits the reaction [Testosterone deficiency results in increased expression of BEX3 mRNA] (PMID 33848595)
- 1,2-dibromo-4-(1,2-dibromoethyl)cyclohexane inhibits the reaction [Testosterone deficiency results in decreased expression of BHLHA15 mRNA] (PMID 33848595)
- gingerol inhibits the reaction [Testosterone results in increased expression of BIRC5 protein] (PMID 18030663)
- Disulfiram inhibits the reaction [[FSHB protein co-treated with LHB protein co-treated with Testosterone] results in increased expression of BMP7 mRNA] (PMID 22285649)
- [FSHB protein co-treated with LHB protein co-treated with Testosterone] results in increased expression of BMP7 mRNA (PMID 22285649)
- Tretinoin inhibits the reaction [[FSHB protein co-treated with LHB protein co-treated with Testosterone] results in increased expression of BMP7 mRNA] (PMID 22285649)
- 1,2-dibromo-4-(1,2-dibromoethyl)cyclohexane inhibits the reaction [Testosterone deficiency results in decreased expression of C1GALT1 mRNA] (PMID 33848595)
- 1,2-dibromo-4-(1,2-dibromoethyl)cyclohexane inhibits the reaction [Testosterone deficiency results in increased expression of C1QB mRNA] (PMID 33848595)
- 1,2-dibromo-4-(1,2-dibromoethyl)cyclohexane inhibits the reaction [Testosterone deficiency results in decreased expression of C2CD4A mRNA] (PMID 33848595)
- Testosterone inhibits the reaction [C3 protein results in increased phosphorylation of PRKCA protein] (PMID 18615583)
- Testosterone inhibits the reaction [C3 protein results in increased phosphorylation of PRKCZ protein] (PMID 18615583)
- 1,2-dibromo-4-(1,2-dibromoethyl)cyclohexane inhibits the reaction [Testosterone deficiency results in decreased expression of CAMK2N2 mRNA] (PMID 33848595)
- 1,2-dibromo-4-(1,2-dibromoethyl)cyclohexane inhibits the reaction [Testosterone deficiency results in increased expression of CAR13 mRNA] (PMID 33848595)
- gingerol inhibits the reaction [Testosterone results in decreased expression of CASP3 protein] (PMID 18030663)
- 1,2-dibromo-4-(1,2-dibromoethyl)cyclohexane inhibits the reaction [Testosterone deficiency results in increased expression of CASP4 mRNA] (PMID 33848595)
- gingerol inhibits the reaction [Testosterone results in decreased expression of CASP9 protein] (PMID 18030663)
- Testosterone inhibits the reaction [Testosterone deficiency results in increased expression of CASR mRNA] (PMID 21045173)
- 1,2-dibromo-4-(1,2-dibromoethyl)cyclohexane inhibits the reaction [Testosterone deficiency results in increased expression of CBLC mRNA] (PMID 33848595)
- 1,2-dibromo-4-(1,2-dibromoethyl)cyclohexane inhibits the reaction [Testosterone deficiency results in decreased expression of CCDC167 mRNA] (PMID 33848595)
- 1,2-dibromo-4-(1,2-dibromoethyl)cyclohexane inhibits the reaction [Testosterone deficiency results in increased expression of CCDC3 mRNA] (PMID 33848595)
- Disulfiram inhibits the reaction [[FSHB protein co-treated with LHB protein co-treated with Testosterone] results in increased expression of CCND2 mRNA] (PMID 22285649)
- [FSHB protein co-treated with LHB protein co-treated with Testosterone] results in increased expression of CCND2 mRNA (PMID 22285649)
- 1,2-dibromo-4-(1,2-dibromoethyl)cyclohexane inhibits the reaction [Testosterone deficiency results in decreased expression of CCPG1 mRNA] (PMID 33848595)
